SMG8: innate immunity interactions
Curated in InnateDB. Organism: Homo sapiens.

- Complex of 4 interactors (physical association). anti bait coimmunoprecipitation, epithelial cell, cervical cancer cell line, PMID 19417104
- Complex of 6 interactors (physical association). anti bait coimmunoprecipitation, epithelial cell, cervical cancer cell line, PMID 19417104
- Complex of 9 interactors (physical association). anti bait coimmunoprecipitation, epithelial cell, cervical cancer cell line, PMID 19417104